MNXR202265: reaction in the MetaNetX namespace

Reaction: D-methionine (MNXM1275) [side 1] + 2 Na(+) (MNXM27) [side 1] + chloride (MNXM735978) [side 1] = D-methionine (MNXM1275) [side 2] + 2 Na(+) (MNXM27) [side 2] + chloride (MNXM735978) [side 2]
Mass and charge balanced. Transport between compartments.
Compounds:
- D-methionine (MNXM1275; chebi:57932), C5H11NO2S, charge 0, SMILES CSCC[C@@H]([NH3+])C(=O)[O-]
- Na(+) (MNXM27; chebi:29101), Na, charge 1, SMILES [Na+]
- chloride (MNXM735978; chebi:17996), Cl, charge -1, SMILES [Cl-]

The same reaction in each source database:
- Rhea 75331: D-methionine(out) + chloride(out) + 2 Na(+)(out) = D-methionine(in) + chloride(in) + 2 Na(+)(in)
